# SCML2
Organism: Homo sapiens
Identifier: Q9UQR0
Protein name: Sex comb on midleg-like protein 2

Regulation collected from pathway and interaction resources:
CDK2 (Cyclin-dependent kinase 2) acts on SCML2 [HPRD, IntAct, NetworKIN, PhosphoSite, iPTMnet, phosphoELM; PMID 24358021, 17570479]
ATM (Serine-protein kinase ATM) acts on SCML2 [SPIKE; PMID 17525332]
CDK1 (Cyclin-dependent kinase 1) acts on SCML2 [NetworKIN, PhosphoSite, iPTMnet; PMID 17570479]
Phosphorylation at Ser267 by CDK1 [PhosphoSite]; CDK2 [PhosphoSite]
Phosphorylation at Thr305 by CDK1 [PhosphoSite]; CDK2 [PhosphoSite]
Phosphorylation at Ser511 by CDK1 [KEA, PhosphoSite; PMID 17570479]; CDK2 [HPRD, PhosphoSite, phosphoELM]
Phosphorylation at Ser590 by CDK1 [PhosphoSite]; CDK2 [PhosphoSite]

Intercellular roles and location: intracellular